Tro (MGI:MGI:1928994)
GO-CAM causal activity model. Organism: Mus musculus.

Annotated activities:
- Tro acts causally upstream of or within negative regulation of cell growth [direct assay: PMID 11590179]
- Tro has no recorded molecular function [no data found: GO_REF:0000015]
Other statements:
- Tro (located in cytoplasm) [direct assay: PMID 11590179]
- Tro (located in nucleus) [direct assay: PMID 11590179]